# KN motif and ankyrin repeat domain containing
Organism: Homo sapiens
Source: HGNC, mainclass

Members (4):
1. KANK1, KANK2, KANK3, KANK4